Cdr2 (MGI:MGI:1100885)
GO-CAM causal activity model. Organism: Mus musculus.

Annotated activities:
- Cdr2 has no recorded biological process [GO_REF:0000015]
- Cdr2 has no recorded molecular function [GO_REF:0000015]
Other statements:
- Cdr2 (located in cytoplasm (part of spermatogonium)) [PMID 9006982]